Glutathione metabolism in an unnamed organism
Subsystem of iRhto1108C (BioModels MODEL2408140001), a genome-scale metabolic model of an unnamed organism. It holds 11 reactions and 18 genes.
The model assigns no subsystems; reactions are grouped by the KEGG pathway of their KEGG reaction, so a group may be only a fragment of its pathway.

1. 5-oxo-L-proline amidohydrolase (ATP-hydrolysing) (OPAH_c), EC 3.5.2.9
   5-Oxoproline + ATP + 2 H2O <-> ADP + L-glutamate + H+ + phosphate  (cytoplasm)
   Genes: rt7643 or OXP1 or rt1168 or rt1169

2. gamma-glutamylcysteine synthetase (GLUCYS_c), EC 6.3.2.2
   ATP + L-cysteine + L-glutamate -> ADP + L-gamma-glutamyl-L-cysteine + H+ + phosphate  (cytoplasm)
   Genes: GSH1 or rt3654

3. glutathione synthetase (GTHS_c), EC 6.3.2.3
   ATP + L-gamma-glutamyl-L-cysteine + L-glycine -> ADP + glutathione + H+ + phosphate  (cytoplasm)
   Genes: GSH2

4. glutathione peroxidase (GTHP_c), EC 1.11.1.9, 1.11.1.15
   2 glutathione + hydrogen peroxide <-> glutathione disulfide + 2 H2O  (cytoplasm)
   Genes: GPX2 or GRX2 or URE2

5. glutathione oxidoreductase (GTHO_c), EC 1.8.1.7
   glutathione disulfide + H+ + NADPH -> 2 glutathione + NADP(+)  (cytoplasm)
   Genes: (GRX2 and GLR1) or (GRX3,GRX4 and GLR1)

6. phosphogluconate dehydrogenase (GND_c), EC 1.1.1.44
   6-phospho-D-gluconate + NADP(+) -> CO2 + NADPH + D-ribulose 5-phosphate  (cytoplasm)
   Genes: GND2 or GND2,GND1

7. spermidine synthase (SPMS_c), EC 2.5.1.16
   S-adenosylmethioninamine + putrescine -> 5'-S-methyl-5'-thioadenosine + H+ + spermidine  (cytoplasm)
   Genes: LYS9

8. spermine synthase (SPRMS_c), EC 2.5.1.22
   S-adenosylmethioninamine + spermidine -> 5'-S-methyl-5'-thioadenosine + H+ + spermine  (cytoplasm)
   Genes: rt4913

9. glutathione oxidoreductase (GTHO_m), EC 1.8.1.7
   glutathione disulfide + H+ + NADPH -> 2 glutathione + NADP(+)  (mitochondrion)
   Genes: GRX5 and GLR1

10. glutathione peroxidase (GTHP_m), EC 1.11.1.9
   2 glutathione + hydrogen peroxide <-> glutathione disulfide + 2 H2O  (mitochondrion)
   Genes: GRX5 or GRX3,GRX4

11. isocitrate dehydrogenase (ICDHyi_m), EC 1.1.1.42
   isocitrate + NADP(+) -> 2-oxoglutarate + CO2 + NADPH  (mitochondrion)
   Genes: IDP1